Pathway figure: “Cytokine–cytokine receptor interaction”, “steroid biosynthesis” and “cell cycle” pathway and the identified regulator
Paper: Comparative analysis of differentially expressed genes between the ovaries from pregnant and nonpregnant goats using RNA-Seq. Qing Quan, et al. J Biol Res (Thessalon). 2019 Dec;26:3. PMC6503366, Fig. 5
Candidate Homo sapiens genes, from OCR of the figure and alias matching: BMP6, VEGFA, EPO, EGF, AMH, TPO, EGFR, CDK1, EPOR, PRLR, CDK2, CCNA2, CCNA1, E2F1, JAK2, STAT1, SMAD3, SMAD5, SMAD1, CCND1, PCNA, CCNB1, CCNB2, DHCR24
